One subsystem of Gautam2020-Metabolic network of Thermotoga sp. Strain RQ7 (BioModels BIOMD0000001092), a genome-scale metabolic model of Thermotoga sp. RQ7: 12 reactions and 8 genes.
The model assigns no subsystems; reactions are grouped by the KEGG pathway of their KEGG reaction, so a group may be only a fragment of its pathway.

reaction | equation | compartment | EC | gene rule | PMID
Acetolactate synthase | H + 2 Pyruvate -> (S)-2-Acetolactate + CO2 | cytosol | 2.2.1.6 | TRQ7_RS02030 and TRQ7_RS02035 | -
Dihydroxy-acid dehydratase (2,3-dihydroxy-3-methylbutanoate) | (R)-2,3-Dihydroxy-3-methylbutanoate -> 3-Methyl-2-oxobutanoate + H2O | cytosol | 4.2.1.9 | TRQ7_RS02020 | -
Valine transaminase | 2_Oxoglutarate + L-Valine <-> 3-Methyl-2-oxobutanoate + L-Glutamate | cytosol | 2.6.1.42, 2.6.1.6 | TRQ7_RS00485 | -
2-isopropylmalate synthase | 3-Methyl-2-oxobutanoate + Acetyl_CoA + H2O -> 3-Carboxy-3-hydroxy-4-methylpentanoate + CoA + H | cytosol | 2.3.3.13 | TRQ7_RS02010 | -
2-isopropylmalate hydratase | 2-Isopropylmaleate + H2O <-> 3-Carboxy-3-hydroxy-4-methylpentanoate | cytosol | 4.2.1.33 | TRQ7_RS02005 and TRQ7_RS02000 | -
Leucine transaminase | 2_Oxoglutarate + L-Leucine <-> 4-Methyl-2-oxopentanoate + L-Glutamate | cytosol | 2.6.1.42, 2.6.1.6, 2.6.1.67 | TRQ7_RS00485 | -
Isoleucine transaminase | 2_Oxoglutarate + L-Isoleucine <-> (S)-3-Methyl-2-oxopentanoate + L-Glutamate | cytosol | 2.6.1.42 | TRQ7_RS00485 | -
3-isopropylmalate dehydratase | 3-Carboxy-2-hydroxy-4-methylpentanoate <-> 2-Isopropylmaleate + H2O | cytosol | 4.2.1.33 | TRQ7_RS02005 and TRQ7_RS02000 | -
3-isopropylmalate dehydrogenase | 3-Carboxy-2-hydroxy-4-methylpentanoate + NAD <-> 3-Carboxy-4-methyl-2-oxopentanoate + H + NADH; Nicotinamide adenine dinucleotide - reduced | cytosol | 1.1.1.85 | TRQ7_RS01995 | -
2-Oxo-4-methyl-3-carboxypentanoate decarboxylation | 3-Carboxy-4-methyl-2-oxopentanoate + H -> 4-Methyl-2-oxopentanoate + CO2 | cytosol | 1.1.1.85 | none (spontaneous) | -
2-aceto-2-hydroxybutanoate synthase | 2-Oxobutanoate + H + Pyruvate -> (S)-2-Aceto-2-hydroxybutanoate + CO2 | cytosol | 2.2.1.6 | TRQ7_RS02030 and TRQ7_RS02035 | -
Dihydroxy-acid dehydratase (2,3-dihydroxy-3-methylpentanoate) | (R)-2,3-Dihydroxy-3-methylpentanoate -> (S)-3-Methyl-2-oxopentanoate + H2O | cytosol | 4.2.1.9 | TRQ7_RS02020 | -

Subsystem: Valine, leucine and isoleucine biosynthesis